# ALRT 1550
Type: synthetic organic

Targets:
1. RAR-related orphan receptor-β [RORB] (antagonist; pIC50 10.4; human; PMID 12958591)
2. RAR-related orphan receptor-β [RORB] (antagonist; pKi 6.8; human; PMID 12958591)
3. RAR-related orphan receptor-γ [RORC] (antagonist; human; PMID 12958591)